MNXR187309: reaction in the MetaNetX namespace

Reaction: pyruvate + ATP = ADP
Not balanced or not checked.

The same reaction in each source database:
- ModelSEED rxn47178: ATP + Pyruvate = ADP + H+
